SynGO synapse annotation of Prickle2
Organism: Mus musculus
Type: Gene Ontology causal activity model
Rationale: Figure 2B: Prickle2 was enriched in PSD biochemical fractions from homogenates of rat brain. Figure 3A: Confocal imaging showed Prickle2 co-localizes with PSD95 in cultured rat hippocampal neurons. Figure 4D: Post-embedding immunogold electron microscopy showed postsynaptic density localization of Prickle2 in mouse brain. Further evidence for PSD localization comes from PPI assays that show PSD95 (DLG4) interaction.. Experimental description: Figure 4: "Immunohistochemical distribution and postsynaptic localization of Pk2 in mouse brain.". We here annotate against species used in this immunogold assay.
Gene products: Prickle2

Annotated activities:
1. activity of Prickle2 [cell fractionation, cell-based assay, confocal microscopy, electron microscopy, immunodetection assay, qualitative western immunoblotting: PMID 21324980]
   occurs in: postsynaptic density [PMID 21324980]